Events in order:
1. Molecular initiating event: Inhibition, Cytochrome P450 enzyme (CYP17A1) activity [molecular level]
2. Key event: Reduction, dehydroepiandrosterone [tissue level]
3. Key event: Reduction, androstenedione [tissue level]
4. Key event: Decrease, circulating testosterone levels [tissue level]
5. Key event: Decrease, dihydrotestosterone (DHT) levels [tissue level]
6. Key event: Decrease, androgen receptor activation [tissue level]
7. Key event: Impaired inguinoscrotal testicular descent phase [organ level]
8. Adverse outcome: Malformation, cryptorchidism - maldescended testis [organ level]

Causal links:
- Inhibition, Cytochrome P450 enzyme (CYP17A1) activity leads to Reduction, dehydroepiandrosterone (adjacent, evidence high)
- Inhibition, Cytochrome P450 enzyme (CYP17A1) activity leads to Reduction, androstenedione (adjacent, evidence high)
- Reduction, dehydroepiandrosterone leads to Decrease, circulating testosterone levels (adjacent, evidence high, quantitative understanding high)
- Reduction, androstenedione leads to Decrease, circulating testosterone levels (adjacent, evidence high, quantitative understanding high)
- Decrease, circulating testosterone levels leads to Decrease, dihydrotestosterone (DHT) levels (adjacent, evidence high, quantitative understanding high)
- Decrease, circulating testosterone levels leads to Decrease, androgen receptor activation (adjacent, evidence high, quantitative understanding high)
- Decrease, dihydrotestosterone (DHT) levels leads to Decrease, androgen receptor activation (adjacent, evidence high, quantitative understanding high)
- Decrease, androgen receptor activation leads to Impaired inguinoscrotal testicular descent phase (adjacent, evidence moderate, quantitative understanding moderate)
- Impaired inguinoscrotal testicular descent phase leads to Malformation, cryptorchidism - maldescended testis (adjacent, evidence high, quantitative understanding high)

Taxa (evidence): human (moderate), rat (moderate)
Life stages: Development (high)
Sex: Male (high)

Name: Inhibition of 17α-hydrolase/C 10,20-lyase (Cyp17A1) activity leads to birth reproductive defects (cryptorchidism) in male (mammals)
Adverse outcome pathway 288, AOP-Wiki. Short name: Cyp17A1 inhibition leads to undescended testes in mammals

Abstract:
This Adverse Outcome Pathway describes the linkage between a decrease in 7α-hydroxylase/C17,20-lyase (Cyp17a1) activity and a specific reproductive malformation in male newborns : impaired testicular descent also called cryptorchidism.
Cyp17a1 enzyme is known to mediate 17 alpha-hydroxylase and 17,20-lyase activities, the distinction between the two being functional and not genetic or structural. Mainly expressed in Leydig cells, this steroidogenic enzyme catalyzes the conversion of 17-OH-pregnenolone and 17-OH-progesterone to dehydroepiandrosterone (DHEA) and androstenediol, respectively. In that way, a decrease in Cyp17a1 activity would inevitably lead to a decline in both steroid precursors’ levels. As a result, this succession of key events will affect testosterone (T) and dihydrotestosterone (DHT) synthesis and circulating levels. A direct consequence to such a drop in major androgens levels would be a decline in androgen receptor activation, causing potential disturbances in development and maintenance of the male reproductive system such as cryptorchidism. To understand this AOP, it is important to notice that the second stage of the testicular descent process called “inguinoscrotal“ is an androgen-dependent event that can be dramatically affected by variations in androgenic activity.
The present AOP is linked to EU-ToxRisk Case Study 7: Read across evaluation of reproductive toxicity of conazoles. Conazoles are fungicide used in agriculture and as pharmaceuticals for treatment of human fungal diseases. They are known to act through inhibition of CYP51 which can be related to cross-reactivity with human enzymes involved in steroid metabolism, such as CYP17a1. In that respect, the proposed AOP and associated methods can be used as a basis to assess the effects of conazoles on steroidogenesis and reproductive development.

Evidence for chemical initiation (Inhibition, Cytochrome P450 enzyme (CYP17A1) activity):
Abiraterone acetate used in androgen deprivation therapy4 , antifungals from the conazoles family5 (Ketonazole, Fadrozole, Imidazole, Prochloraz6…) etc.

Domain of applicability:
Life Stage Applicability
This AOP is relevant for developing male.
Sex Applicability
This AOP applies to males only.

Essentiality of the key events:
| Key Events | | | | | | | | | | |
MIE | Inhibition, Cyp17a1 | CYP17a1 has a decisive function in steroidogenesis by constituting the initial step in a series of biochemical reactions.
KE1 | Reduction, DHEA conversion | 17-OH-pregnenolone is the direct precursor of dehydroepiandrosterone (DHEA). (Miller et al., 1988 - 2011)
| | DHEA is the precursor of steroid hormones like testosterone and estradiol.
KE2 | Reduction, Androstenedione conversion | 17-OH-progesterone is the direct precursor of androstenedione. (Miller et al., 1988; Liu et al., 2005)
| | Androstenedione is the precursor of steroid hormones like testosterone and estradiol.
KE3 | Decrease, testosterone levels | Reduction in testosterone synthesis leads to a reduction in testosterone circulating levels. (Miller et al., 1988; Elder et al., 1985; Shiraishi et al., 2008)
KE4 | Decrease, DHT levels | Reduction in DHT synthesis leads to a reduction in DHT circulating levels. (Miller et al., 1988 - 2011 1985; Shiraishi et al., 2008)
KE5 | Decrease, AR activation | Androgen receptor activation is regulated by the binding of androgens. (Davey et al., 2016; Gao et al., 2005)
| | AR activity can be decreased by either a lack of steroidal ligands (testosterone, DHT) or the presence of an antagonist.
KE6 | Impaired inguinoscrotal phase | Second phase of a two-step testis descent: the testis descends into the scrotum. (Hutson et al., 2015)
| | Any impairment in testis migration will directly result in the absence of one or both testes from the scrotum.
AOP | Malformation, cryptorchidism | Insertion of the testis in another position than the scrotum. (Hutson et al., 2015a - 2015b; Boisen et al., 2004; Acerini et al., 2009)
| | How to measure | | | | | | | | | |
MIE | | Measurement in CYP17 MA-10 wild-type and CYP17 knock down MA-10 clone can be used to assess the effects of a dysfunction in CYP17a1 activity. (Liu et al., 2005)
| |
KE1 | | 17-OH-pregnenolone and DHEA can be fractionated using High Performance Liquid Chromatography. After separation, pregnenolone and DHEA levels can be quantify using immunoassay such as ELISA or Radio Immuno Assay (RIA). For both steroids, LC-MS/MS is also an option.
| |
KE2 | | Competitive immunoenzymatic colorimetric methods (ELISA) for quantitative determination of 17-OH-progesterone and androstenedione concentration in serum or plasma are available. Progesterone and androstenedione synthesis can be monitored using radiolabeled steroid precursor in association with High Performance Liquid Chromatography (HPLC). During synthesis, steroids will incorporate the radioactive label which can be afterwards, used for quantification. First of all, HPLC combined with internal standards can be used for steroids collection, fractionation and identification. Once separated from the other steroids, progesterone and androstenedione can be finally quantified using liquid scintillation spectrometry.
| |
KE3 | | ELISA kit can be used for quantitative measurement of testosterone in various samples. Liquid Chromatography- tandem Mass Spectrometry is also an option. (Shiraishi et al., 2008) Detection of increase and decrease in the production of testosterone after chemical exposure can be measured using the validated H295R Steroidogenesis Assay associated with hormone measurement kits (ELISA) and/or instrumental techniques (LC-MS). (OECD, 2011) Testosterone (T) levels in a sample can be measured by (High Performance) Liquid Chromatography. After sample fractionation, testosterone can be identified by comparison with internal standards spectrum. Quantification of T levels can be performed using hormones measurements kits (ELISA), instrumental techniques (LC-MS) or liquid scintillation spectrometry (after radiolabeling).
| |
KE4 | | DHT levels in a sample can be measured by (High Performance) Liquid Chromatography. After sample fractionation, DHT can be identify by comparison with internal standards spectrum. Quantification of DHT levels can be performed using hormones measurements kits (ELISA), instrumental techniques (LC-MS) or liquid scintillation spectrometry (after radiolabeling). (Shiraishi et al., 2008)
| |
KE5 | | Significance of AR signaling in fetal development can be studied through a conditional deletion of the androgen receptor using a Cre/loxP approach. The recommended animal model for reproductive study is the mouse. (Kaftanovskaya et al., 2012) Also, epidemiological case-studies following mouse or humans expressing a complete androgen insensitivity allow to directly assess the effects of a lack of AR activation on the development. (Hutson 1985) Enzyme immunoassay (ELISA) kits for in vitro quantitative measurement of AR activity are available. Androgen receptors activity can be measured using bioassay such as the (Anti-)Androgen Receptor CALUX reporter gene assay. (van der Burg et al., 2010)
| |
KE6 | | -
| |
AOP | | Cryptorchidism is a birth defect that can be highlighted by a clinical examination. The aim of this palpation is to locate the gonad and determine its lowest position without causing painful traction on the spermatic cord. (Hutson et al., 2015)

Weight of evidence:
| Key Event Relations | General informations | | | | | | | | | |
| | | | | | | | | | | |
KER1 | Inhibition, Cyp17a1 - Reduction, DHEA conversion | Cyp17a1 catalyzes the conversion of 17-OH-pregnenolone in DHEA through its 17α-hydroxylase activity.
KER2 | Inhibition, Cyp17a1 - Reduction, Androstenedione conversion | Cyp17a1 catalyzes the cleavage of c17,20 bond of 17-OH-progesterone to give androstenedione.
KER3 | Reduction, DHEA/Androstenedione - Decrease, testosterone | Levels of two main testosterone precursors (DHEA and androstenedione) are decreased (KE1-KE2)
| | Deficiency in these intermediate steroids directly lead to a reduction in testosterone synthesis.
KER4 | Decrease, testosterone levels - Decrease, DHT levels | Testosterone being the precursor of DHT, a reduction in its synthesis/levels directly affects this metabolite.
KER5 | Decrease, testosterone levels - Decrease, AR activation | A lack in androgenic hormones (either testosterone or DHEA) results in a diminution of AR activation.
KER6 | Decrease, AR activation - Impaired inguinoscrotal phase | A dysfunction in androgens synthesis and AR activation leads to a defect in the inguinoscrotal stage.
AOP | Impaired inguinoscrotal phase - Malformation, cryptorchidism | A defect in the inguinoscrotal stage leads to an impairment in the testis descent to the scrotum.
| Key Event Relations | Biological plausibility
KER1 | Inhibition, Cyp17a1 - Reduction, DHEA conversion | High | Cyp17a1 is known to cleave the c17,20bond of 10-OH-pregnenolone through its 17α-hydroxylase activity.
KER2 | Inhibition, Cyp17a1 - Reduction, Androstenedione conversion | High | Most of androstenedione is synthesized through the 17,20-lyase activity of Cyp17a1.
KER3 | Reduction, DHEA/Androstenedione - Decrease, testosterone | High | This steroid can be synthesized from either DHEA/Androstenediol or Androstenedione both catalyzed by the 3β-hydroxysteroid dehydrogenase enzyme.
KER4 | Decrease, testosterone levels - Decrease, DHT levels | High | Testosterone is converted to DHT by 5alpha-reductase.
KER5 | Decrease, testosterone levels - Decrease, AR activation | High | AR is a ligand-dependent nuclear transcription factor. Its activation is known to be mediated by Testosterone and DHT.
KER6 | Decrease, AR activation - Impaired inguinoscrotal phase | Moderate | Although causes of cryptorchidism are not well-established, androgens are known to play an important role in the inguinoscrotal testicular descent
KER6 | Decrease, AR activation - Impaired inguinoscrotal phase | | in both animals and humans. Variation affecting androgens levels and AR activation directly lead to defect in the inguinoscrotal phase of testis descent.
AOP | Impaired inguinoscrotal phase - Malformation, cryptorchidism | High | Any impairment affecting thie inguinoscrotal phase has direct repercussion on proper testis descent.
| | Empirical support
KER1 | | In 2005, Liu Y., Yao ZX., and Papadopoulos V. showed that MA-10 CYP17 knock down cells synthesize much less
| | pregnenolone and DHEA compared with MA-10 wild type cells.
| | https://doi.org/10.1210/me.2004-0271
KER2 | | Using MA-10 CYP17 knock down cells, Liu Y., Yao ZX., and Papadopoulos V. showed that cells without CYP17 enzyme
| | tend to synthesize less progesterone than MA-10 wild type cells.
| | https://doi.org/10.1210/me.2004-0271
KER3 | | -
KER4 | | An enzyme immunoassay such as ELISA kit can be used for quantitative determination of DHT levels.
| | The ratio of serum testosterone to serum DHT shows the general activity of 5-alpha reductase.
KER5 | | Norris J.D., et al. highlighted that CYP17 inhibition using lyase–selective inhibitor antagonize AR activation.
| | https://doi.org/10.1172/JCI87328
KER6 | | In 1985, Hutson studied both mice model and humans expressing a complete androgen insensitivity. This particular
| | research demonstrated that in such case, the testis remains in the inguinal canal or groin.
| | http://dx.doi.org/10.1016/S0140-6736(85)92739-4
| | Kaftanovskaya et al. confirmed the previous statement in 2012 using a Cre-loxP approach study | |
| | https://doi.org/10.1210/me.2011-1283
AOP | | Kaftanovskaya et al. research are based on conditional deletion of the androgen receptor using a Cre/loxP approach in male mice.
| | Study from 2012 showed that a depletion of the AR in the gubernaculum leads to an impairment in inguinoscrotal phase and induces cryptorchidism.
| | https://doi.org/10.1210/me.2011-1283

Potential applications:
-

References:
Acerini C.L., Miles H.L., Dunger D.B., Ong K.K. and Hughes I.A. (2009) The descriptive epidemiology of congenital and acquired cryptorchidism in a UK infant cohort. Archives of disease in childhood, 94(11):868-72 https://doi.org10.1136/adc.2008.150219
Anitha B. Alex, Sumanta K. Pal, and Neeraj Agarwal (2016) CYP17 inhibitors in prostate cancer: latest evidence and clinical potential. Therapeutic Advances in Medical Oncology, 8(4):267-75 https://doi.org/10.1177/1758834016642370
Auchus R.J. (2004) Overview of dehydroepiandrosterone biosynthesis. Seminars in Reproductive Medicine, 22(4):281-8.https://doi.org/10.1055/s-2004-861545
Boisen K.A., Kaleva M., Main K.M., Virtanen H.E., Haavisto A.M., Schmidt I.M., Chellakooty M., Damgaard I.N., Mau C., Reunanen M., Skakkebaek N.E. and Toppari J. (2004) Difference in prevalence of congenital cryptorchidism in infants between two Nordic countries. Lancet, 17;363(9417):1264-9 https://doi.org/10.1016/S0140-6736(04)15998-9
Brinkmann A.O., Blok L.J., de Ruiter P.E., Doesburg P., Steketee K., Berrevoets C.A. and Trapman J. (1999) Mechanisms of androgen receptor activation and function. The Journal of steroid biochemistry and molecular biology. PMID: 10419007
Davey R.A and Grossmann M. (2016) Androgen Receptor Structure, Function and Biology: From Bench to Bedside. Clinical Biochemist Reviews, 37(1): 3-15. PCM4810760
Elder P.A. and Lewis J.G. (1985) An enzyme-linked immunosorbent assay (ELISA) for plasma testosterone. Journal of steroid biochemistry, 22(5):635-8.
Gao W., Bohl C.E. and Dalton J.T. (2005) Chemistry and Structural Biology of Androgen Receptor. Chemical Reviews 105(9): 3352-3370https://doi.org/10.1021/cr020456u
Hutson J.M. (1985) A biphasic model for the hormonal control of testicular descent. Lancet, 24;2(8452): 419-21http://dx.doi.org/10.1016/S0140-6736(85)92739-4
Hutson J.M., et al. (2015) Cryptorchidism and Hypospadias. Endotext https://www.ncbi.nlm.nih.gov/books/NBK279106/
Hutson J.M., Li R., Southwell B.R., Newgreen D., and Cousinery M. (2015) Regulation of testicular descent. Pediatric Surgery International, 31(4): 317-325 https://doi.org/10.1007/s00383-015-3673-4
Kaftanovskaya E.M., Huang Z., Barbara A.M., De Gendt K., Verhoeven G., Ivan P. Gorlov, and Agoulnik A.I. (2012) Cryptorchidism in Mice with an Androgen Receptor Ablation in Gubernaculum Testis. Molecular Endocrinology, 26(4): 598-607.https://doi.org/10.1210/me.2011-1283
Liu Y., Yao ZX., and Papadopoulos V. (2005) Cytochrome P450 17α Hydroxylase/17,20 Lyase (CYP17) Function in Cholesterol Biosynthesis: Identification of Squalene Monooxygenase (Epoxidase) Activity Associated with CYP17 in Leydig Cells. Molecular Endocrinology, 19(7): 1918-1931 https://doi.org/10.1210/me.2004-0271
Miller Walter L. (1988) Molecular Biology of Steroid Hormone Synthesis. Endocrine Reviews, 9(3): 295-318. https://doi.org/10.1210/edrv-9-3-295
Miller W.L. and Auchus R.J. (2011) The Molecular Biology, Biochemistry, and Physiology of Human Steroidogenesis and Its Disorders. Endocrine Reviews, 32(1): 81-151.https://doi.org/10.1210/er.2010-0013
Norris J.D., Ellison S.J., Baker J.G., Stagg D.B., Wardell S.E., Park S., Alley H.M., Baldi R.M., Yllanes A., Andreano K.J., Stice J.P., Lawrence S.A., Eisner J.R., Price D.K., Moore W.R., Figg W.D. and, McDonnell D.P. (2017) Androgen receptor antagonism drives cytochrome P450 17A1 inhibitor efficacy in prostate cancer. The journal of clinical investigation, 127(6):2326-2338 https://doi.org/10.1172/JCI87328
OECD Guideline For the Testing of Chemicals - H295R Steroidogenesis Assay (2011)https://ntp.niehs.nih.gov/iccvam/suppdocs/feddocs/oecd/oecd-tg456-2011-508.pdf
Petrunak E.M., DeVore N.M., Patrick R. Porubsky PR.., and Scott E.E.(2014) Structures of human steroidogenic cytochrome P450 17A1 with substrates. Journal of Biological Chemistry, 289(47): 32952–32964 https://doi.org/10.1074/jbc.M114.610998
Roelofs M.J., Piersma A.H., van den Berg M. and van Duursen M.B. (2013) The relevance of chemical interactions with CYP17 enzyme activity: assessment using a novel in vitro assay. Toxicology and Applied Pharmacology 1;268(3):309-17 https://doi.org/10.1016/j.taap.2013.01.033
Shiraishi S., Lee P.W., Leung A., Goh V.H., Swerdloff R.S. and Wang C. (2008) Simultaneous measurement of serum testosterone and dihydrotestosterone by liquid chromatography-tandem mass spectrometry. Clinical chemistry, 54(11): 1855-63.https://doi.org/10.1373/clinchem.2008.103846
Storbeck K., Swart P., Africander D., Conradie R., Louw R. and.Swart A.C. (2011) 16α-Hydroxyprogesterone: Origin, biosynthesis and receptor interaction. Molecular and Cellular Endocrinology, 336(1-2): 92-101https://doi.org/10.1016/j.mce.2010.11.016
van der Burg B., Winter R., Man HY., Vangenechten C., Berckmans P., Weimer M., Witters M. and van der Linden S. (2010) Optimization and prevalidation of the in vitro AR CALUX method to test androgenic and antiandrogenic activity of compounds. Reproductive Toxicology, 30(1):18-24 https://doi.org/0.1016/j.reprotox.2010.04.012
Vinggaard A.M., Christiansen S., Laier P., Poulsen M.E., Breinholt V, Jarfelt K., Jacobsen H., Dalgaard M., Nellemann C. and Hass U. (2005) Perinatal exposure to the fungicide prochloraz feminizes the male rat offspring. Toxicological Sciences, 85:886–897https://doi.org/10.1093/toxsci/kfi150